MNXR117567: tRNA-dihydrouridine16/17 synthase [NAD(P)+]

Reaction: NAD(P) + a 5,6-dihydrouracil17 in tRNA = NAD(P)H + a uracil17 in tRNA
Not balanced or not checked.
EC numbers: 1.3.1.88 (tRNA-dihydrouridine(16/17) synthase [NAD(P)(+)])

The same reaction in each source database:
- MetaCyc RXN-12455: a 5,6-dihydrouracil17 in tRNA + NAD(P)+ <= a uracil17 in tRNA + NAD(P)H + H+
- ModelSEED rxn22918 (tRNA-dihydrouridine16/17 synthase [NAD(P)+]; Dus1p; RXN-12455.c; tRNA-5,6-dihydrouracil16/17:NAD(P)+ oxidoreductase; tRNA-dihydrouridine synthase 1): 56-Dihydrouracil17-in-tRNAs + NAD-P-OR-NOP = H+ + NADH-P-OR-NOP + Uracil17-in-tRNAs
